Caption: Proposed model of RAPGEF involvement in sperm motility. We propose that RAPGEFs act to initiate basal motility cascade through the PDPK1-AKT1-GSK3 pathway of protein kinases. After sperm are released from the seminiferous tubules, they are immotile but are carried by fluid flow into the epididymis, eventually accumulating in the cauda epididymis. Here they encounter ATPe secreted by the cauda epididymal epithelium. ATPe, acting through purinergic receptors, causes a calcium influx that stimulates adenylyl cyclase ADCY10. The resulting cAMP causes a cascade of events, leading to the eventual acquisition of basal motility.
Paper: Signaling in Sperm: Toward a Molecular Understanding of the Acquisition of Sperm Motility in the Mouse Epididymis. Melissa L. Vadnais, et al. Biol Reprod. 2013 Nov;89(5):127-127. PMC4076381, F7
Pathway figure: Proposed model of RAPGEF involvement in sperm motility
